Relations of Homo sapiens H2BC3 in PhosphoSitePlus, through Pathway Commons

H2BC3 has its phosphorylation controlled by AKT1 [PMID 8985174, 20647423, 23749302, 23882029, 24719451, 25814448 and 2 more]; AURKB [PMID 21253578, 22267324, 22617229, 24719451, 25884760, 27251275]; MAP3K8 [PMID 10617636, 19804365, 21646345]; PRKCA [PMID 10617636, 19804365, 21646345]; RPS6KA3 [PMID 10617636, 19804365, 21646345]; RPS6KB1 [PMID 8985174, 20647423, 23749302, 23882029, 24719451, 25814448 and 2 more]; STK4 [PMID 12757711, 16462032, 16885155, 19747733, 21646345, 26759222 and 2 more].